Organism: Streptococcus pneumoniae (strain Taiwan19F-14)

Sub-pathway: riboflavin from 2-hydroxy-3-oxobutyl phosphate and 5-amino-6-(D-ribitylamino)uracil
Step 1 of 2: 6,7-dimethyl-8-ribityllumazine synthase, gene ribH (SPT_0212), UniProt C1CP44, EC 2.5.1.78
  (2S)-2-hydroxy-3-oxobutyl phosphate + 5-amino-6-(D-ribitylamino)uracil = 6,7-dimethyl-8-(1-D-ribityl)lumazine + phosphate + 2 H2O + H(+) [RHEA:26152]
  Function: Catalyzes the formation of 6,7-dimethyl-8-ribityllumazine by condensation of 5-amino-6-(D-ribitylamino)uracil with 3,4-dihydroxy-2-butanone 4-phosphate. This is the penultimate step in the biosynthesis of riboflavin.
  Evidence for the pathway: by sequence model

Pathway: riboflavin biosynthesis (cofactor biosynthesis) in Streptococcus pneumoniae (strain Taiwan19F-14).
